C1c-C2y:C6a+*-*+C5x:C1a+C5a-C1a+C2x; C5a-C2x:O5a+S2a+*-*+*+C1y:C1c-C2y
KEGG reaction class RC02922 (atom-type changes at the reaction centre, the different atoms and the matched atoms)

Substrate-product pairs
* Methylmalonyl-CoA / 6,8a-Seco-6,8a-deoxy-5-oxoavermectin ''2b'' aglycone
* Methylmalonyl-CoA / 6,8a-Seco-6,8a-deoxy-5-oxoavermectin ''1b'' aglycone
* Methylmalonyl-CoA / 6,8a-Seco-6,8a-deoxy-5-oxoavermectin ''2a'' aglycone
* Methylmalonyl-CoA / 6,8a-Seco-6,8a-deoxy-5-oxoavermectin ''1a'' aglycone

Reactions
* 2-Methylbutanoyl-CoA + 5 Methylmalonyl-CoA + 7 Malonyl-CoA + 9 NADPH + 9 H+ <=> 6,8a-Seco-6,8a-deoxy-5-oxoavermectin ''2a'' aglycone + 12 CO2 + 13 CoA + 5 H2O + 9 NADP+ (R06480)
* 2-Methylbutanoyl-CoA + 5 Methylmalonyl-CoA + 7 Malonyl-CoA + 9 NADPH + 9 H+ <=> 6,8a-Seco-6,8a-deoxy-5-oxoavermectin ''1a'' aglycone + 12 CO2 + 13 CoA + 6 H2O + 9 NADP+ (R06481)
* 2-Methylpropanoyl-CoA + 5 Methylmalonyl-CoA + 7 Malonyl-CoA + 9 NADPH + 9 H+ <=> 6,8a-Seco-6,8a-deoxy-5-oxoavermectin ''2b'' aglycone + 12 CO2 + 13 CoA + 5 H2O + 9 NADP+ (R06482)
* 2-Methylpropanoyl-CoA + 5 Methylmalonyl-CoA + 7 Malonyl-CoA + 9 NADPH + 9 H+ <=> 6,8a-Seco-6,8a-deoxy-5-oxoavermectin ''1b'' aglycone + 12 CO2 + 13 CoA + 6 H2O + 9 NADP+ (R06483)

Pathways
* Metabolic pathways (rn01100)
* Biosynthesis of secondary metabolites (rn01110)

Orthologs
* avermectin polyketide synthase AveA1 (K14371)
* avermectin polyketide synthase AveA2 (K24567)
* avermectin polyketide synthase AveA3 (K24568)
* avermectin polyketide synthase AveA4 (K24569)
